Reaction: Octadecanoyl-ACP (n-C18:0ACP) + sn-glycerol 3-phosphate = 1-octadecanoyl-sn-glycero-3-phosphate + acyl carrier protein
Not balanced or not checked.
Compounds:
- Octadecanoyl-ACP (n-C18:0ACP) (MNXM3075; biggM:ocdcaACP), C29H55N2O8PS*, charge -1, SMILES [*]OP(=O)([O-])OCC(C)(C)C(O)C(=O)NCCC(=O)NCCSC(=O)CCCCCCCCCCCCCCCCC
- sn-glycerol 3-phosphate (MNXM66; chebi:57597), C3H7O6P, charge -2, SMILES O=P([O-])([O-])OC[C@H](O)CO
- 1-octadecanoyl-sn-glycero-3-phosphate (MNXM734212; chebi:74565), C21H41O7P, charge -2, SMILES CCCCCCCCCCCCCCCCCC(=O)OC[C@@H](O)COP(=O)([O-])[O-]
- acyl carrier protein (named as in the source reaction)

The same reaction in each source database:
- BiGG: 1-octadecanoyl-sn-glycerol 3-phosphate + Acyl carrier protein = Glycerol 3-phosphate + Octadecanoyl-ACP (n-C18:0ACP)

Names: Glycerol-3-phosphate acyltransferase (C18:0); glycerol-3-phosphate 1-O-acyltransferase
EC numbers: 2.3.1.15 (glycerol-3-phosphate 1-O-acyltransferase)
Source identifiers: BiGG G3PAT180, BiGG G3PAT180h
MetaNetX MNXR99860
